Pathway figure: Proposed scheme for the protective effects of linagliptin against ABeta-induced neuronal insulin signaling blockade.GLP-1 is synthesized and secreted by neuronal cells
Paper: The neuroprotective effects of the anti-diabetic drug linagliptin against Aβ-induced neurotoxicity. Chih-Li Lin, et al. Neural Regen Res. 2016 Feb;11(2):236-237. PMC4810982, Figure 1
Possible Homo sapiens genes, matched automatically to the figure's text: DPP4, SIRT1, GSK3B

Caption: A proposed scheme for the protective effects of linagliptin against Aβ-induced neuronal insulin signaling blockade.GLP-1 is synthesized and secreted by neuronal cells. Thus, stimulation of GLP-1 receptor (GLP-1R) and subsequently activate downstream AMPK/Sirt1 pathway which protects mitochondrial function and suppresses intra-cellular ROS accumulation. However, the DPP-4 enzyme rapidly inactivates GLP-1, resulting in downregulation of GLP-1 downstream effects. On the contrary, therapeutic candidates against DPP-4 like linagliptin may display neuroprotective effects by rescuing suppressed GLP-1 signaling, which can work against neuronal insulin signaling blockade thereby attenuating Aβ-induced neuronal cell death. Aβ: Amyloid β; AMPK: 5′ AMP-activated protein kinase; DPP-4: dipeptidyl peptidase 4; GLP-1: glucagon-like peptide 1; GSK3β: glycogen synthase kinase-3β; IR: insulin receptor; ROS: reactive oxygen species; Ser9: phospho-GSK-3β; Sirt1: sirtuin 1; Tyr216: p-GSK-3β/β antibody.
